MNXR164578: respiratory dimethylsulfoxide reductase

Reaction: pyridine N-oxide [side 1] + a menaquinol [side 2] = pyridine [side 1] + a menaquinone [side 2] + H2O [side 1]
Not balanced or not checked. Transport between compartments.
Compounds:
- pyridine N-oxide (MNXM1108425; chebi:29136), C5H5NO, charge 0, SMILES [O-][N+]1=CC=CC=C1
- a menaquinol (MNXM736185; metacycM:Menaquinols), C16H17O2*, charge 0, SMILES [*]C/C(C)=C/CC1=C(C)C(O)=C2C=CC=CC2=C1O
- pyridine (MNXM1292; chebi:16227), C5H5N, charge 0, SMILES C1=CC=NC=C1
- a menaquinone (MNXM732747; metacycM:Menaquinones), C16H15O2*, charge 0, SMILES [*]C/C(C)=C/CC1=C(C)C(=O)C2=CC=CC=C2C1=O
- H2O (WATER; mnx:WATER), H2O, charge 0, SMILES [H]O[H]
EC numbers: 1.8.5.3 (respiratory dimethylsulfoxide reductase)

The same reaction in each source database:
- MetaCyc RXN-20076: pyridine-N-oxide [outside] + a menaquinol [inside] => pyridine [outside] + H2O [outside] + H+ [outside] + a menaquinone [inside]
